One subsystem of OptFlux repository model iMA871, a genome-scale metabolic model of an organism that the file does not name: 1 reaction and 17 genes.

- Salicylate_C7H6O3 + Oxygen_O2 + NADPH_C21H30N7O17P3 ⇌ H2O_H2O + NADP(+)_C21H28N7O17P3 + Catechol_C6H6O2 + CO2_CO2 in the cytoplasm. Salicylate hydroxylase (EC 1.14.13.1), encoded by (((((((((((((((g172298 or g36659) or g45799) or g133101) or g194221) or g191298) or g191475) or g45265) or g181136) or g46219) or g50241) or g188800) or g189090) or g178872) or g178362) or g38917) or g208837.

Genes: g172298, g36659, g45799, g133101, g194221, g191298, g191475, g45265, g181136, g46219, g50241, g188800, g189090, g178872, g178362, g38917, g208837

Subsystem: Salicylic acid degradation